Proposed regulatory model for rhizomania development
Massive up‐regulation of LBD transcription factors and EXPANSINs highlights the regulatory programs of rhizomania disease. Jose Fernando Gil, et al. Mol Plant Pathol. 2018 Oct;19(10):2333-2348. PMC6638176, F7

Proposed regulatory model for rhizomania development. In healthy Arabidopsis plants, auxin controls lateral root (LR) development through multiple auxin signalling modules. Two modules involved in LR development are shown in the left panel (modified from Lavenus et al., and Lee et al., ). LR founder cell priming involves the AtIAA28‐AtARF5, 6, 7, 8, 19 module. LR emergence is controlled by the AtIAA14‐AtARF7, 19 module. AtLBD16, 18 regulate LR emergence downstream of AtARF7, 19. In sugar beet, following Beet necrotic yellow vein virus (BNYVV) infection, the P25 virulence factor is produced. P25 inactivates BvAUX28 transcriptional repressor leading to the derepression of BvARF7, 19 transcriptional activators. Subsequently, the expression of a number of their target genes is turned on, including BvLBD16 and BvLBD18 transcription factors (TFs) involved in LR formation. BvLBD16, 18 activate the expression of two EXLA1 genes to facilitate cell wall (CW) relaxation and remodelling during LR initiation and emergence. The up‐regulation of the positive regulators of LR formation, BvLBD16 and BvLBD18, as well as EXPANSIN genes (EXPs), leads to the uncontrolled formation of LR, giving a ‘hairy root’ appearance of rhizomania‐afflicted sugar beet taproot. Meanwhile, another pathway is turned on leading to the activation of root hair (RH)‐specific EXPs, BvEXPA4L and BvEXPA7, to promote RH initiation and elongation. The formation of LRs and RHs is beneficial for the propagation of Polymyxa betae, the formation of zoospores and, ultimately, the efficient transmission of BNYVV. Auxin and P25 are shown in blue. The proteins encoded by homologous genes in Arabidopsis and sugar beet are shown by similar colours.
